rhto: Fatty acid degradation
Organism: Rhodotorula toruloides
91 reactions and 26 genes.

1. acetyl-CoA C-acyltransferase (palmitoyl-CoA), EC 2.3.1.16
   3-oxooctadecanoyl-CoA + CoA -> acetyl-CoA + palmitoyl-CoA  (peroxisome)
   Genes: RHTO_00300 or RHTO_02848 or RHTO_07118
   Note: Included by getModelFromHomology

2. acyl-CoA oxidase (hexadecanoyl-CoA), EC 1.3.3.6
   oxygen + palmitoyl-CoA -> hexadec-2-enoyl-CoA + hydrogen peroxide  (peroxisome)
   Genes: RHTO_03890
   Note: Included by getModelFromHomology

3. acetyl-CoA C-acyltransferase (tetracosanoyl-CoA), EC 2.3.1.16
   3-oxohexacosanoyl-CoA + CoA -> acetyl-CoA + tetracosanoyl-CoA  (peroxisome)
   Genes: RHTO_00300 or RHTO_02848 or RHTO_07118
   Note: Included by getModelFromHomology

4. acyl-CoA oxidase (tetracosanoyl-CoA), EC 1.3.3.6
   oxygen + tetracosanoyl-CoA -> hydrogen peroxide + trans-tetracos-2-enoyl-CoA  (peroxisome)
   Genes: RHTO_03890
   Note: Included by getModelFromHomology

5. acetyl-CoA C-acyltransferase (myristoyl-CoA), EC 2.3.1.16
   3-oxopalmitoyl-CoA + CoA -> acetyl-CoA + myristoyl-CoA  (peroxisome)
   Genes: RHTO_00300 or RHTO_02848 or RHTO_07118
   Note: Included by getModelFromHomology

6. acyl-CoA oxidase (tetradecanoyl-CoA), EC 1.3.3.6
   myristoyl-CoA + oxygen -> hydrogen peroxide + trans-tetradec-2-enoyl-CoA  (peroxisome)
   Genes: RHTO_03890
   Note: Included by getModelFromHomology

7. acetyl-CoA C-acetyltransferase, EC 2.3.1.9
   2 acetyl-CoA -> acetoacetyl-CoA + CoA  (cytoplasm)
   Genes: RHTO_00476 or RHTO_02048 or RHTO_02848 or RHTO_07118
   Note: Included by getModelFromHomology

8. acetyl-CoA C-acetyltransferase, EC 2.3.1.9
   2 acetyl-CoA -> acetoacetyl-CoA + CoA  (mitochondrion)
   Genes: RHTO_00476 or RHTO_02048 or RHTO_02848 or RHTO_07118
   Note: Included by getModelFromHomology

9. acetyl-CoA C-acyltransferase (lauroyl-CoA), EC 2.3.1.16
   3-oxotetradecanoyl-CoA + CoA -> acetyl-CoA + lauroyl-CoA  (peroxisome)
   Genes: RHTO_00300 or RHTO_02848 or RHTO_07118
   Note: Included by getModelFromHomology

10. acyl-CoA oxidase (dodecanoyl-CoA), EC 1.3.3.6
   lauroyl-CoA + oxygen -> hydrogen peroxide + trans-dodec-2-enoyl-CoA  (peroxisome)
   Genes: RHTO_03890
   Note: Included by getModelFromHomology

11. acetyl-CoA C-acyltransferase (octanoyl-CoA), EC 2.3.1.16
   3-oxodecanoyl-CoA + CoA -> acetyl-CoA + octanoyl-CoA  (peroxisome)
   Genes: RHTO_00300 or RHTO_02848 or RHTO_07118
   Note: Included by getModelFromHomology

12. acyl-CoA oxidase (octanoyl-CoA), EC 1.3.3.6
   octanoyl-CoA + oxygen -> hydrogen peroxide + trans-oct-2-enoyl-CoA  (peroxisome)
   Genes: RHTO_03890
   Note: Included by getModelFromHomology

13. acetyl-CoA C-acyltransferase (decanoyl-CoA), EC 2.3.1.16
   3-oxolauroyl-CoA + CoA -> acetyl-CoA + decanoyl-CoA  (peroxisome)
   Genes: RHTO_00300 or RHTO_02848 or RHTO_07118
   Note: Included by getModelFromHomology

14. acyl-CoA oxidase (decanoyl-CoA), EC 1.3.3.6
   decanoyl-CoA + oxygen -> hydrogen peroxide + trans-dec-2-enoyl-CoA  (peroxisome)
   Genes: RHTO_03890
   Note: Included by getModelFromHomology

15. acyl-CoA oxidase (hexacosanoyl-CoA), EC 1.3.3.6
   hexacosanoyl-CoA + oxygen -> hydrogen peroxide + trans-hexacos-2-enoyl-CoA  (peroxisome)
   Genes: RHTO_03890
   Note: Included by getModelFromHomology

16. mitochondrial alcohol dehydrogenase, EC 1.1.1.1
   acetaldehyde + H+ + NADH -> ethanol + NAD  (mitochondrion)
   Genes: RHTO_03062 or RHTO_03098 or RHTO_04708
   Note: Included by getModelFromHomology

17. aldehyde dehydrogenase (2-methylbutanol, NAD), EC 1.1.1.-, 1.1.1.1, 1.1.1.284
   2-methylbutanal + H+ + NADH -> 2-methylbutanol + NAD  (cytoplasm)
   Genes: RHTO_03062 or RHTO_03098 or RHTO_03559
   Note: Included by getModelFromHomology

18. aldehyde dehydrogenase (2-methylbutanol, NAD), EC 1.1.1.1
   2-methylbutanal + H+ + NADH -> 2-methylbutanol + NAD  (mitochondrion)
   Genes: RHTO_03062 or RHTO_03098 or RHTO_04708
   Note: Included by getModelFromHomology

19. aldehyde dehydrogenase (2-phenylethanol, NAD), EC 1.1.1.-, 1.1.1.1, 1.1.1.284
   H+ + NADH + phenylacetaldehyde -> 2-phenylethanol + NAD  (cytoplasm)
   Genes: RHTO_03062 or RHTO_03098 or RHTO_03559
   Note: Included by getModelFromHomology

20. aldehyde dehydrogenase (2-phenylethanol, NAD), EC 1.1.1.1
   H+ + NADH + phenylacetaldehyde -> 2-phenylethanol + NAD  (mitochondrion)
   Genes: RHTO_03062 or RHTO_03098 or RHTO_04708
   Note: Included by getModelFromHomology

21. aldehyde dehydrogenase (acetylaldehyde, NAD), EC 1.2.1.5
   acetaldehyde + H2O + NAD -> acetate + 2 H+ + NADH  (mitochondrion)
   Genes: RHTO_02062 or RHTO_04310 or RHTO_04425 or RHTO_05838
   Note: Included by getModelFromHomology

22. aldehyde dehydrogenase (acetylaldehyde, NADP), EC 1.2.1.5
   acetaldehyde + H2O + NADP(+) -> acetate + 2 H+ + NADPH  (mitochondrion)
   Genes: RHTO_02062 or RHTO_04310 or RHTO_04425 or RHTO_05838
   Note: Included by getModelFromHomology

23. aldehyde dehydrogenase (indole-3-acetaldehyde, NAD), EC 1.2.1.5
   H2O + indol-3-ylacetaldehyde + NAD -> 2 H+ + indole-3-acetate + NADH  (mitochondrion)
   Genes: RHTO_02062 or RHTO_04310 or RHTO_04425 or RHTO_05838
   Note: Included by getModelFromHomology

24. aldehyde dehydrogenase (indole-3-acetaldehyde, NADP), EC 1.2.1.4
   H2O + indol-3-ylacetaldehyde + NADP(+) -> 2 H+ + indole-3-acetate + NADPH  (cytoplasm)
   Genes: RHTO_04310 or RHTO_04425 or RHTO_05838
   Note: Included by getModelFromHomology

25. aldehyde dehydrogenase (indole-3-acetaldehyde, NADP), EC 1.2.1.5
   H2O + indol-3-ylacetaldehyde + NADP(+) -> 2 H+ + indole-3-acetate + NADPH  (mitochondrion)
   Genes: RHTO_02062 or RHTO_04310 or RHTO_04425 or RHTO_05838
   Note: Included by getModelFromHomology

26. aldehyde dehydrogenase (isoamyl alcohol, NAD), EC 1.1.1.-, 1.1.1.1, 1.1.1.284
   3-methylbutanal + H+ + NADH -> isoamylol + NAD  (cytoplasm)
   Genes: RHTO_03062 or RHTO_03098 or RHTO_03559
   Note: Included by getModelFromHomology

27. aldehyde dehydrogenase (isoamyl alcohol, NAD), EC 1.1.1.1
   3-methylbutanal + H+ + NADH -> isoamylol + NAD  (mitochondrion)
   Genes: RHTO_03062 or RHTO_03098 or RHTO_04708
   Note: Included by getModelFromHomology

28. aldehyde dehydrogenase (isobutyl alcohol, NAD), EC 1.1.1.-, 1.1.1.1, 1.1.1.284
   H+ + isobutyraldehyde + NADH -> isobutanol + NAD  (cytoplasm)
   Genes: RHTO_03062 or RHTO_03098 or RHTO_03559
   Note: Included by getModelFromHomology

29. aldehyde dehydrogenase (isobutyl alcohol, NAD), EC 1.1.1.1
   H+ + isobutyraldehyde + NADH -> isobutanol + NAD  (mitochondrion)
   Genes: RHTO_03062 or RHTO_03098 or RHTO_04708
   Note: Included by getModelFromHomology

30. aldehyde dehydrogenase (tryptophol, NAD), EC 1.1.1.-, 1.1.1.1, 1.1.1.284
   H+ + indol-3-ylacetaldehyde + NADH -> NAD + tryptophol  (cytoplasm)
   Genes: RHTO_03062 or RHTO_03098 or RHTO_03559
   Note: Included by getModelFromHomology

31. aldehyde dehydrogenase (tryptophol, NAD), EC 1.1.1.1
   H+ + indol-3-ylacetaldehyde + NADH -> NAD + tryptophol  (mitochondrion)
   Genes: RHTO_03062 or RHTO_03098 or RHTO_04708
   Note: Included by getModelFromHomology

32. Aminobutyraldehyde dehydrogenase, EC 1.2.1.5
   4-aminobutanal + H2O + NAD -> gamma-aminobutyrate + 2 H+ + NADH  (mitochondrion)
   Genes: RHTO_02062 or RHTO_04310 or RHTO_04425 or RHTO_05838
   Note: Included by getModelFromHomology

33. fatty-acid--CoA ligase (decanoate), EC 6.2.1.3
   ATP + CoA + decanoate -> AMP + decanoyl-CoA + diphosphate  (peroxisome)
   Genes: RHTO_04941 or RHTO_04957
   Note: Included by getModelFromHomology

34. fatty-acid--CoA ligase (dodecanoate), EC 6.2.1.3
   ATP + CoA + laurate -> AMP + diphosphate + lauroyl-CoA  (peroxisome)
   Genes: RHTO_04941 or RHTO_04957
   Note: Included by getModelFromHomology

35. fatty-acid--CoA ligase (hexadecanoate), EC 6.2.1.3
   ATP + CoA + palmitate -> AMP + diphosphate + palmitoyl-CoA  (peroxisome)
   Genes: RHTO_04941 or RHTO_04957
   Note: Included by getModelFromHomology

36. fatty-acid--CoA ligase (octanoate), EC 6.2.1.3
   ATP + CoA + octanoate -> AMP + diphosphate + octanoyl-CoA  (peroxisome)
   Genes: RHTO_04941 or RHTO_04957
   Note: Included by getModelFromHomology

37. fatty-acid--CoA ligase (tetradecanoate), EC 6.2.1.3
   ATP + CoA + myristate -> AMP + diphosphate + myristoyl-CoA  (peroxisome)
   Genes: RHTO_04941 or RHTO_04957
   Note: Included by getModelFromHomology

38. formaldehyde dehydrogenase, EC 1.1.1.-, 1.1.1.1, 1.1.1.284
   formaldehyde + glutathione + NAD -> H+ + NADH + S-formylglutathione  (cytoplasm)
   Genes: RHTO_03559
   Note: Included by getModelFromHomology

39. phytoceramidase, EC 1.14.14.-
   cerotic acid + phytosphingosine -> ceramide-2 (C26)  (endoplasmic reticulum)
   Genes: RHTO_00381
   Note: Included by getModelFromHomology

40. fatty-acid--CoA ligase (dodecanoate), ER membrane, EC 6.2.1.3
   CoA + ATP + laurate -> lauroyl-CoA + AMP + diphosphate  (endoplasmic reticulum membrane)
   Genes: RHTO_00058 or RHTO_04350
   Note: Included by getModelFromHomology

41. fatty-acid--CoA ligase (tetradecanoate), ER membrane, EC 6.2.1.3
   CoA + ATP + myristate -> myristoyl-CoA + AMP + diphosphate  (endoplasmic reticulum membrane)
   Genes: RHTO_00058 or RHTO_04350
   Note: Included by getModelFromHomology

42. fatty-acid--CoA ligase (hexadecanoate), ER membrane, EC 6.2.1.3
   CoA + ATP + palmitate -> palmitoyl-CoA + AMP + diphosphate  (endoplasmic reticulum membrane)
   Genes: RHTO_00058 or RHTO_04350
   Note: Included by getModelFromHomology

43. fatty-acid--CoA ligase (hexadecenoate), ER membrane, EC 6.2.1.3
   CoA + ATP + palmitoleate -> palmitoleoyl-CoA(4-) + AMP + diphosphate  (endoplasmic reticulum membrane)
   Genes: RHTO_00058 or RHTO_04350
   Note: Included by getModelFromHomology

44. fatty-acid--CoA ligase (octadecanoate), ER membrane, EC 6.2.1.3
   CoA + ATP + stearate -> stearoyl-CoA + AMP + diphosphate  (endoplasmic reticulum membrane)
   Genes: RHTO_00058 or RHTO_04350
   Note: Included by getModelFromHomology

45. fatty-acid--CoA ligase (octadecenoate), ER membrane, EC 6.2.1.3
   CoA + ATP + oleate -> oleoyl-CoA + AMP + diphosphate  (endoplasmic reticulum membrane)
   Genes: RHTO_00058 or RHTO_04350
   Note: Included by getModelFromHomology

46. fatty-acid--CoA ligase (dodecanoate), lipid particle, EC 6.2.1.3
   CoA + ATP + laurate -> diphosphate + AMP + lauroyl-CoA  (lipid particle)
   Genes: RHTO_00058 or RHTO_04350
   Note: Included by getModelFromHomology

47. fatty-acid--CoA ligase (tetradecanoate), lipid particle, EC 6.2.1.3
   CoA + ATP + myristate -> diphosphate + AMP + myristoyl-CoA  (lipid particle)
   Genes: RHTO_00058 or RHTO_04350
   Note: Included by getModelFromHomology

48. fatty-acid--CoA ligase (hexadecanoate), lipid particle, EC 6.2.1.3
   CoA + ATP + palmitate -> diphosphate + AMP + palmitoyl-CoA  (lipid particle)
   Genes: RHTO_00058 or RHTO_04350
   Note: Included by getModelFromHomology

49. fatty-acid--CoA ligase (hexadecenoate), lipid particle, EC 6.2.1.3
   CoA + ATP + palmitoleate -> diphosphate + AMP + palmitoleoyl-CoA(4-)  (lipid particle)
   Genes: RHTO_00058 or RHTO_04350
   Note: Included by getModelFromHomology

50. fatty-acid--CoA ligase (octadecanoate), lipid particle, EC 6.2.1.3
   CoA + ATP + stearate -> diphosphate + AMP + stearoyl-CoA  (lipid particle)
   Genes: RHTO_00058 or RHTO_04350
   Note: Included by getModelFromHomology

51. fatty-acid--CoA ligase (octadecenoate), lipid particle, EC 6.2.1.3
   CoA + ATP + oleate -> diphosphate + AMP + oleoyl-CoA  (lipid particle)
   Genes: RHTO_00058 or RHTO_04350
   Note: Included by getModelFromHomology

52. fatty-acid--CoA ligase (hexadecenoate), peroxisome, EC 6.2.1.3
   ATP + CoA + palmitoleate -> AMP + diphosphate + palmitoleoyl-CoA(4-)  (peroxisome)
   Genes: RHTO_04941 or RHTO_04957
   Note: Included by getModelFromHomology

53. acyl-CoA oxidase (palmitoleoyl-CoA), EC 1.3.3.6
   oxygen + palmitoleoyl-CoA(4-) -> hydrogen peroxide + trans-2,cis-9-hexadecadienoyl-CoA  (peroxisome)
   Genes: RHTO_03890
   Note: Included by getModelFromHomology

54. fatty-acid--CoA ligase (octadecanoate), peroxisome, EC 6.2.1.3
   ATP + CoA + stearate -> AMP + diphosphate + stearoyl-CoA  (peroxisome)
   Genes: RHTO_04941 or RHTO_04957
   Note: Included by getModelFromHomology

55. acyl-CoA oxidase (octadecanoyl-CoA), EC 1.3.3.6
   oxygen + stearoyl-CoA -> hydrogen peroxide + trans-octadec-2-enoyl-CoA  (peroxisome)
   Genes: RHTO_03890
   Note: Included by getModelFromHomology

56. fatty-acid--CoA ligase (octadecenoate), peroxisome, EC 6.2.1.3
   ATP + CoA + oleate -> AMP + diphosphate + oleoyl-CoA  (peroxisome)
   Genes: RHTO_04941 or RHTO_04957
   Note: Included by getModelFromHomology

57. acyl-CoA oxidase (oleoyl-CoA), EC 1.3.3.6
   oleoyl-CoA + oxygen -> hydrogen peroxide + trans-2,cis-9-octadecadienoyl-CoA  (peroxisome)
   Genes: RHTO_03890
   Note: Included by getModelFromHomology

58. fatty-acid--CoA ligase (arachidate), cell envelope, EC 6.2.1.3
   ATP + CoA + arachidate -> AMP + diphosphate + icosanoyl-CoA  (cell envelope)
   Genes: RHTO_00058 or RHTO_04350
   Note: Included by getModelFromHomology

59. fatty-acid--CoA ligase (behenate), cell envelope, EC 6.2.1.3
   ATP + CoA + behenate -> AMP + diphosphate + docosanoyl-CoA  (cell envelope)
   Genes: RHTO_00058 or RHTO_04350
   Note: Included by getModelFromHomology

60. fatty-acid--CoA ligase (lignoceric acid), cell envelope, EC 6.2.1.3
   ATP + CoA + lignoceric acid -> AMP + diphosphate + tetracosanoyl-CoA  (cell envelope)
   Genes: RHTO_00058 or RHTO_04350
   Note: Included by getModelFromHomology

61. fatty-acid--CoA ligase (cerotic acid), cell envelope, EC 6.2.1.3
   ATP + CoA + cerotic acid -> AMP + diphosphate + hexacosanoyl-CoA  (cell envelope)
   Genes: RHTO_00058 or RHTO_04350
   Note: Included by getModelFromHomology

62. acetyl-CoA C-acyltransferase (acetyl-CoA), EC 2.3.1.16
   CoA + acetoacetyl-CoA -> 2 acetyl-CoA  (peroxisome)
   Genes: RHTO_00300 or RHTO_02848 or RHTO_07118
   Note: Included by getModelFromHomology

63. acetyl-CoA C-acyltransferase (butanoyl-CoA), EC 2.3.1.16
   CoA + 3-oxohexanoyl-CoA -> acetyl-CoA + butanoyl-CoA  (peroxisome)
   Genes: RHTO_00300 or RHTO_02848 or RHTO_07118
   Note: Included by getModelFromHomology

64. acyl-CoA oxidase (butanoyl-CoA), EC 1.3.3.6
   oxygen + butanoyl-CoA -> hydrogen peroxide + but-2-enoyl-CoA  (peroxisome)
   Genes: RHTO_03890
   Note: Included by getModelFromHomology

65. acetyl-CoA C-acyltransferase (hexanoyl-CoA), EC 2.3.1.16
   CoA + 3-oxooctanoyl-CoA -> acetyl-CoA + hexanoyl-CoA  (peroxisome)
   Genes: RHTO_00300 or RHTO_02848 or RHTO_07118
   Note: Included by getModelFromHomology

66. acyl-CoA oxidase (hexanoyl-CoA), EC 1.3.3.6
   oxygen + hexanoyl-CoA -> hydrogen peroxide + trans-hex-2-enoyl-CoA  (peroxisome)
   Genes: RHTO_03890
   Note: Included by getModelFromHomology

67. acetyl-CoA C-acyltransferase (stearoyl-CoA), EC 2.3.1.16
   CoA + 3-oxoicosanoyl-CoA -> acetyl-CoA + stearoyl-CoA  (peroxisome)
   Genes: RHTO_00300 or RHTO_02848 or RHTO_07118
   Note: Included by getModelFromHomology

68. acetyl-CoA C-acyltransferase (icosanoyl-CoA), EC 2.3.1.16
   CoA + 3-oxodocosanoyl-CoA -> acetyl-CoA + icosanoyl-CoA  (peroxisome)
   Genes: RHTO_00300 or RHTO_02848 or RHTO_07118
   Note: Included by getModelFromHomology

69. acyl-CoA oxidase (icosanoyl-CoA), EC 1.3.3.6
   oxygen + icosanoyl-CoA -> hydrogen peroxide + trans-icos-2-enoyl-CoA  (peroxisome)
   Genes: RHTO_03890
   Note: Included by getModelFromHomology

70. acetyl-CoA C-acyltransferase (docosanoyl-CoA), EC 2.3.1.16
   CoA + 3-oxotetracosanoyl-CoA -> acetyl-CoA + docosanoyl-CoA  (peroxisome)
   Genes: RHTO_00300 or RHTO_02848 or RHTO_07118
   Note: Included by getModelFromHomology

71. acyl-CoA oxidase (docosanoyl-CoA), EC 1.3.3.6
   oxygen + docosanoyl-CoA -> hydrogen peroxide + trans-docos-2-enoyl-CoA  (peroxisome)
   Genes: RHTO_03890
   Note: Included by getModelFromHomology

72. acetyl-CoA C-acyltransferase (cis-tetradec-7-enoyl-CoA), EC 2.3.1.16
   CoA + 3-oxo-cis-hexadec-9-enoyl-CoA -> acetyl-CoA + cis-tetradec-7-enoyl-CoA  (peroxisome)
   Genes: RHTO_00300 or RHTO_02848 or RHTO_07118
   Note: Included by getModelFromHomology

73. acyl-CoA oxidase (cis-tetradec-7-enoyl-CoA), EC 1.3.3.6
   oxygen + cis-tetradec-7-enoyl-CoA -> hydrogen peroxide + trans-2,cis-7-tetradecadienoyl-CoA  (peroxisome)
   Genes: RHTO_03890
   Note: Included by getModelFromHomology

74. acetyl-CoA C-acyltransferase (cis-dodec-5-enoyl-CoA), EC 2.3.1.16
   CoA + 3-oxo-cis-tetradec-7-enoyl-CoA -> acetyl-CoA + cis-dodec-5-enoyl-CoA  (peroxisome)
   Genes: RHTO_00300 or RHTO_02848 or RHTO_07118
   Note: Included by getModelFromHomology

75. acyl-CoA oxidase (cis-dodec-5-enoyl-CoA), EC 1.3.3.6
   oxygen + cis-dodec-5-enoyl-CoA -> hydrogen peroxide + trans-2,cis-5-dodecadienoyl-CoA  (peroxisome)
   Genes: RHTO_03890
   Note: Included by getModelFromHomology

76. delta3,delta2-enoyl-CoA isomerase (trans-2,cis-5-dodecadienoyl-CoA), EC 5.3.3.8
   trans-2,cis-5-dodecadienoyl-CoA -> trans-3,cis-5-dodecadienoyl-CoA  (peroxisome)
   Genes: RHTO_06842
   Note: Included by getModelFromHomology

77. acetyl-CoA C-acyltransferase (cis-dec-3-enoyl-CoA), EC 2.3.1.16
   CoA + 3-oxo-cis-dodec-5-enoyl-CoA -> acetyl-CoA + cis-dec-3-enoyl-CoA  (peroxisome)
   Genes: RHTO_00300 or RHTO_02848 or RHTO_07118
   Note: Included by getModelFromHomology

78. delta3,delta2-enoyl-CoA isomerase (cis-dec-3-enoyl-CoA), EC 5.3.3.8
   cis-dec-3-enoyl-CoA -> trans-dec-2-enoyl-CoA  (peroxisome)
   Genes: RHTO_06842
   Note: Included by getModelFromHomology

79. acetyl-CoA C-acyltransferase (cis-hexadec-7-enoyl-CoA), EC 2.3.1.16
   CoA + 3-oxo-cis-octadec-9-enoyl-CoA -> acetyl-CoA + cis-hexadec-7-enoyl-CoA  (peroxisome)
   Genes: RHTO_00300 or RHTO_02848 or RHTO_07118
   Note: Included by getModelFromHomology

80. acyl-CoA oxidase (cis-hexadec-7-enoyl-CoA), EC 1.3.3.6
   oxygen + cis-hexadec-7-enoyl-CoA -> hydrogen peroxide + trans-2,cis-7-hexadecadienoyl-CoA  (peroxisome)
   Genes: RHTO_03890
   Note: Included by getModelFromHomology

81. acetyl-CoA C-acyltransferase (cis-tetradec-5-enoyl-CoA), EC 2.3.1.16
   CoA + 3-oxo-cis-hexadec-7-enoyl-CoA -> acetyl-CoA + cis-tetradec-5-enoyl-CoA  (peroxisome)
   Genes: RHTO_00300 or RHTO_02848 or RHTO_07118
   Note: Included by getModelFromHomology

82. acyl-CoA oxidase (cis-tetradec-5-enoyl-CoA), EC 1.3.3.6
   oxygen + cis-tetradec-5-enoyl-CoA -> hydrogen peroxide + trans-2,cis-5-tetradecadienoyl-CoA  (peroxisome)
   Genes: RHTO_03890
   Note: Included by getModelFromHomology

83. delta3,delta2-enoyl-CoA isomerase (trans-2,cis-5-tetradecadienoyl-CoA), EC 5.3.3.8
   trans-2,cis-5-tetradecadienoyl-CoA -> trans-3,cis-5-tetradecadienoyl-CoA  (peroxisome)
   Genes: RHTO_06842
   Note: Included by getModelFromHomology

84. acetyl-CoA C-acyltransferase (cis-dodec-3-enoyl-CoA), EC 2.3.1.16
   CoA + 3-oxo-cis-tetradec-5-enoyl-CoA -> acetyl-CoA + cis-dodec-3-enoyl-CoA  (peroxisome)
   Genes: RHTO_00300 or RHTO_02848 or RHTO_07118
   Note: Included by getModelFromHomology

85. delta3,delta2-enoyl-CoA isomerase (cis-dodec-3-enoyl-CoA), EC 5.3.3.8
   cis-dodec-3-enoyl-CoA -> trans-dodec-2-enoyl-CoA  (peroxisome)
   Genes: RHTO_06842
   Note: Included by getModelFromHomology

86. delta3,delta2-enoyl-CoA isomerase (trans-dodec-3-enoyl-CoA), EC 5.3.3.8
   trans-dodec-3-enoyl-CoA -> trans-dodec-2-enoyl-CoA  (peroxisome)
   Genes: RHTO_06842
   Note: Included by getModelFromHomology

87. delta3,delta2-enoyl-CoA isomerase (trans-tetradec-3-enoyl-CoA), EC 5.3.3.8
   trans-tetradec-3-enoyl-CoA -> trans-tetradec-2-enoyl-CoA  (peroxisome)
   Genes: RHTO_06842
   Note: Included by getModelFromHomology

88. glutaryl-CoA dehydrogenase
   glutaryl-CoA + FAD -> crotonoyl-CoA + CO2 + FADH2  (mitochondrion)
   Genes: RHTO_04225 or (RHTO_07860 and RHTO_02312 and RHTO_07893)
   Note: Included by getModelFromHomology

89. alcohol dehydrogenase (ethanol to acetaldehyde), EC 1.1.1.1
   ethanol + NAD -> acetaldehyde + H+ + NADH  (cytoplasm)
   Genes: RHTO_00513 or RHTO_00517 or RHTO_03062 or RHTO_03098
   Note: Included by getModelFromHomology

90. aldehyde dehydrogenase (acetaldehyde, NADP), EC 1.2.1.4
   acetaldehyde + H2O + NADP(+) -> acetate + 2 H+ + NADPH  (cytoplasm)
   Genes: RHTO_04310 or RHTO_04425 or RHTO_05838
   Note: Included by getModelFromHomology

91. alcohol dehydrogenase, (acetaldehyde to ethanol), EC 1.1.1.1
   acetaldehyde + H+ + NADH -> ethanol + NAD  (cytoplasm)
   Genes: RHTO_03062 or RHTO_03098
   Note: Included by getModelFromHomology